Anaplerotic reactions in Blattabacterium cuenoti
Subsystem of Ponce-de-Léon2013 - Genome scale metabolic model for Blattabacterium cuenoti (iMP240) (BioModels MODEL1311070000), a genome-scale metabolic model of Blattabacterium cuenoti. It holds 3 reactions and 3 genes.

1. malic enzyme (NADP) (ME2), EC 1.1.1.40
   L-Malate_C4H4O5 + Nicotinamide adenine dinucleotide phosphate_C21H25N7O17P3 => CO2_CO2 + Nicotinamide adenine dinucleotide phosphate - reduced_C21H26N7O17P3 + Pyruvate_C3H3O3  (cytosol)
   Genes: BLBBGE_412

2. inorganic diphosphatase (PPA), EC 3.6.1.1
   H2O_H2O + Diphosphate_HO7P2 => H+_H + 2 Phosphate_HO4P  (cytosol)
   Genes: BLBBGE_010

3. phosphoenolpyruvate carboxykinase (PPCK), EC 4.1.1.49
   ATP_C10H12N5O13P3 + Oxaloacetate_C4H2O5 => ADP_C10H12N5O10P2 + CO2_CO2 + Phosphoenolpyruvate_C3H2O6P  (cytosol)
   Genes: BLBBGE_077